Mono-Di-And-Tri-Saccharides-LT-600Da (cpd29405) in ModelSEED biochemistry

Formed in:
- Mono-Di-And-Tri-Saccharides-LT-600Da [outside] <=> Mono-Di-And-Tri-Saccharides-LT-600Da [inside] (rxn28617)